Caption: Ideal patient care pathway, Chagas disease.
Paper: WHF IASC Roadmap on Chagas Disease. Luis Eduardo Echeverría, et al. Glob Heart. 2020;15(1):26. PMC7218776, F6
Pathway figure: Ideal patient care pathway, Chagas disease
